Organism: Homo sapiens
Source: miRTarBase
Content: experimentally tested microRNA to target interactions; genes are those of the organism named

Weak evidence from HITS-CLIP, PMID 19536157 (9):
DMXL1 TMED7 ASTN2 ABCF2 ADRB1 ZNF507 AR MAZ SOX17

Weak evidence from HITS-CLIP, PMID 21572407 (1):
IGF2BP1

Weak evidence from HITS-CLIP, PMID 22927820 (1):
PPID

Weak evidence from HITS-CLIP, PMID 23313552 (9):
- TK1 (thymidine kinase 1)
- NHSL2 (NHS like 2)
- FGF14 (fibroblast growth factor 14)
- SLC43A3 (solute carrier family 43 member 3)
- NFIC (nuclear factor I C)
- FHL2 (four and a half LIM domains 2)
- CLIP1 (CAP-Gly domain containing linker protein 1)
- ITGBL1 (integrin subunit beta like 1)
- CTNNB1 (catenin beta 1)

Weak evidence from HITS-CLIP, PMID 23824327 (20):
HOMER1, PPY, SCRT2, PRRG4, TNRC6C, CARNMT1, RPSA2, RPLP1, KLHL12, SIN3A, ZNF581, CCL16, MAP1LC3B, SLC1A1, TEX9, STC2, FAM89A, SLC38A9, HEPHL1, RABGEF1

Weak evidence from HITS-CLIP, PMID 24906430 (10):
- ADAT2 (adenosine deaminase tRNA specific 2)
- CDH12 (cadherin 12)
- CNTF (ciliary neurotrophic factor)
- HS6ST3 (heparan sulfate 6-O-sulfotransferase 3)
- JAKMIP2 (janus kinase and microtubule interacting protein 2)
- PPP2R1B (protein phosphatase 2 scaffold subunit Abeta)
- TSC22D2 (TSC22 domain family member 2)
- VSNL1 (visinin like 1)
- ZEB1 (zinc finger E-box binding homeobox 1)
- ZNF860 (zinc finger protein 860)

Weak evidence from HITS-CLIP, PMID 27418678 (23):
SSX2, GRIN2A, COA7, SSX2B, TNRC6B, SRD5A3, ZNF738, ERVMER34-1, EFNB1, MMAB, FBRSL1, SLC2A12, RPS6KA6, PNP, PRELID2, CLDN19, PLXDC2, SERINC1, HSD17B12, IL40, PLAAT3, GLRA2, UBLCP1

Weak evidence from HITS-CLIP, PMID 28735896 (1):
- CSNK1G1 (casein kinase 1 gamma 1)

Weak evidence from PAR-CLIP, PMID 20371350 (18):
- AK4 (adenylate kinase 4)
- BRWD3 (bromodomain and WD repeat domain containing 3)
- CASZ1 (castor zinc finger 1)
- CLIP4 (CAP-Gly domain containing linker protein family member 4)
- DMD (dystrophin)
- HMGN4 (high mobility group nucleosomal binding domain 4)
- KRAS (KRas proto-oncogene, GTPase)
- MBD6 (methyl-CpG binding domain protein 6)
- MDM2 (MDM2 proto-oncogene)
- NCAN (neurocan)
- PBOV1 (prostate and breast cancer overexpressed 1)
- REV3L (REV3 like, DNA directed polymerase zeta catalytic subunit)
- SMIM13 (small integral membrane protein 13)
- TCHHL1 (trichohyalin like 1)
- TFDP1 (transcription factor Dp-1)
- TMEM236 (transmembrane protein 236)
- YTHDF3 (YTH N6-methyladenosine RNA binding protein F3)
- ZBTB18 (zinc finger and BTB domain containing 18)

Weak evidence from PAR-CLIP, PMID 21572407 (14):
HECTD2 PLP1 NUTF2 VAMP4 PAG1 ACBD5 CBX1 CSNK1G3 MYLK3 ETNK1 CHERP AMER1 MPRIP ATXN1

Weak evidence from PAR-CLIP, PMID 22012620 (12):
AP4S1, ARHGAP35, CLOCK, COL9A2, JADE1, LINC02873, PFN1, PORCN, RORA, SNX33, TIGD2, TTR

Weak evidence from PAR-CLIP, PMID 22100165 (5):
- CCDC80 (coiled-coil domain containing 80)
- CD248 (CD248 molecule)
- DENND4C (DENN domain containing 4C)
- PIGM (phosphatidylinositol glycan anchor biosynthesis class M)
- TMEM117 (transmembrane protein 117)

Weak evidence from PAR-CLIP, PMID 22291592 (1):
RPP25L

Weak evidence from PAR-CLIP, PMID 23446348 (19):
RTN4RL1 ZMIZ2 TECRL GDPGP1 FAM120AOS PIGP SLC25A45 CACNG1 ABHD15 PHC3 PNPLA3 MRPS10 PDPK1 NOA1 RNF11 CASP10 NPFFR1 IPO5 EPHA5

Weak evidence from PAR-CLIP, PMID 23592263 (11):
MARCKS, NKIRAS2, NAV1, ARL5B, DYRK2, BCAT1, CCPG1, CCND1, FZD6, B2M, WEE1

Weak evidence from PAR-CLIP, PMID 24398324 (3):
- C6orf120 (chromosome 6 open reading frame 120)
- CEP135 (centrosomal protein 135)
- ZC3H11A (zinc finger CCCH-type containing 11A)

Weak evidence from PAR-CLIP, PMID 26701625 (4):
ACACA, DOT1L, HNRNPU, MAOB

Weak evidence from PAR-CLIP, PMID 27292025 (2):
- HMGN2 (high mobility group nucleosomal binding domain 2)
- CAPRIN1 (cell cycle associated protein 1)

microRNA: hsa-miR-5010-3p
